Pathway: L-homocysteine biosynthesis
Organism: Solanum lycopersicum (Tomato) (Lycopersicon esculentum)

Class: Amino-acid biosynthesis

Sub-pathway: L-homocysteine from S-adenosyl-L-homocysteine
Step 1 of 1: Adenosylhomocysteinase, gene SAHH, UniProt Q9SWF5, EC 3.13.2.1
  S-adenosyl-L-homocysteine + H2O = L-homocysteine + adenosine [RHEA:21708]
  Cofactors: NAD(+)
  Function: Adenosylhomocysteine is a competitive inhibitor of S-adenosyl-L-methionine-dependent methyl transferase reactions; therefore adenosylhomocysteinase may play a key role in the control of methylations via regulation of the intracellular concentration of adenosylhomocysteine.
